MNXR199729: reaction in the MetaNetX namespace

Reaction: malonyl-CoA + holo ACPI domain within [CurA polyketide synthase] = malonyl-[ACPI domain within CurA polyketide synthase] + CoA
Mass and charge balanced.

The same reaction in each source database:
- MetaCyc RXN-23036: holo ACPI domain within [CurA polyketide synthase] + malonyl-CoA => malonyl-[ACPI domain within CurA polyketide synthase] + coenzyme A
